EC 2.7.11.17: Ca2+/calmodulin-dependent protein kinase (BRENDA) (part 8 of 17)

Inhibitors (-):
- Ca2+ binds to the autoregulatory region of the enzyme disrupting autoinhibitory interactions and allowing access to the catalytic site for substrate and ATP; Rattus norvegicus [Mattiazzi 2007]
- CaMKII is inactivated by autophosphorylation at Thr305 and Thr306; Rattus norvegicus [Yamauchi 2005]
- CaMKII possesses an autinhibitory domain, the enzyme is regulated by de-/phosphorylation; Mus musculus [Zhang 2004]
- CaMKII possesses an autoinhibitory domain, the enzyme is regulated by de-/phosphorylation; Homo sapiens, Oryctolagus cuniculus, Rattus norvegicus, Sus scrofa [Zhang 2004]
- CaMKIV contains an autoinhibitory domain which harbors the binding site for Ca2+ and calmodulin; Homo sapiens [Chow 2005]
- R-(+)-7-chloro-8-hydroxy-3-methyl-1-phenyl-2,3,4,5-tetrahydro-1H-3-benzazepine, i.e. SCH23390, or the PLCbeta antagonist 1-[6-([17beta-methoxyestra-1,3,5(10)-trien-17-yl]amino)hexyl]-1H-pyrrole-2,5-dione, i.e. U-73122, inhibit CaMK II transactivation by SKF83959 via the brain phosphatidylinositol-linked dopamine receptor, the transactivation is attenuated by calphostin C or by intracellular calcium chelator BAPTA; Rattus norvegicus [Zhen 2004]
- autoinhibition and activation of the kinase domain of CaMKII. Autoinhibition involves a conformeric equilibrium of the regulatory domain, modulating substrate and nucleotide access. Binding of calmodulin to the regulatory domain induces conformational changes that release the catalytic cleft, activating the kinase and exposing an otherwise inaccessible phosphorylation site, threonine 286. Autophosphorylation at Thr286 further disrupts the interactions between the catalytic and regulatory domains, enhancing the interaction with calmodulin, but maintains the regulatory domain in a dynamic unstructured conformation following dissociation of calmodulin, sustaining activation; Caenorhabditis elegans, Mus musculus [Hoffman 2011]
- autoinhibitory, in absence of Ca2+/calmodulin the enzyme shows an open conformation with extensive interactions between the C-terminal autoinhibitory sequence and the kinase core influencing the binding site for ATP; Mammalia [Johnson 1996]
- calcium-calmodulin dependent signalling via Ca2+ leads to activation of CAMKIV autoinhibition; Homo sapiens [Naz 2016a]
- no inhibition by H-7 and PKI; Candida albicans [Dhillon 2003]
- no inhibition by KN-92, redox regulation of CaM-kinases, inhibition mechanisms, overview; Homo sapiens, Mus musculus, Rattus norvegicus [Rodriguez-Mora 2005b]
- no inhibition by specific inhibitors of protein kinases A or C and Ca2+/calmodulin dependent protein kinase; Rattus norvegicus [Schanen 1992]
- not affected by myristoyl-RRKEQKTGHAVRAIGRE; Rattus norvegicus [Grant 2008]
- not inhibited by AG490, JAK3 inhibitor, PP1, PD98059, U0126, SB203580, wortmannin, LY294002, c-Jun NH2-terminal kinase inhibitor II, Raf 1 inhibitor, pho kinase inhibitor, RO-31-8220, Go6983, cucurbitacin I, Gleevec, and AMPK inhibitor; Homo sapiens [Si 2008]
- not inhibited by KN-92; Mus musculus [Sanchez-Blazquez 2008]
- screening of several compounds containing a pyrimidine scaffold against CAMKIV for inhibitory activity against the enzyme, design and synthesis of several inhibitor compounds containing the pyrimidine scaffold, in vitro fluorescence titration, molecular docking calculations under physiological condition and in silico docking studies, cytotoxicity against human cancer cll lines, overview; Homo sapiens [Naz 2016b]
- synthesis of peptides behaving as autoregulatory pseudosubstrates, determination of inhibitory potential, sequences of autoregulatory regions of the different enzyme forms, required sequence properties, overview; eukaryota [Kemp 1991]
- the Ca2+/calmodulin-binding domain overlaps with the autoinhibition domain; Homo sapiens, Mus musculus [Takemoto-Kimura 2003]
- the administration of clonidine, an inhibitor of high-affinity nuclear Ca2+-ATPase, prevents the hypoxia-induced increase in nuclear Ca2+-influx and CaM kinase IV activity; Cavia porcellus [Vibert 2008]
- the enzyme contains an autoinhibitory region close to the active site, which sterically blocks substrate binding; Homo sapiens, Mus musculus, Oryctolagus cuniculus [Maier 2007]
- the enzyme is inhibited by its regulatory subunit masking the active site, autoregulation by a pseudosubstrate mechanism, overview; Mammalia [Kemp 1994]
- 1,2-bis(2-aminophenoxy)ethane-N,N,N',N'-tetraacetic acid; Homo sapiens [Monteiro 2008]
- 2-[4-[6-(quinolin-8-yloxy)pyrimidin-4-yl]piperazin-1-yl]benzonitrile; Homo sapiens [Naz 2016b]
- 2-[N-(2-hydroxyethyl)-N-(4-methoxybenzenesulfonyl)]amino-N-(4-chlorocinnamyl)-N-methylbenzylamine (KN-93); Homo sapiens [Monteiro 2008]
- 2-[N-(2-hydroxyethyl)-N-(4-methoxybenzenesulfonyl)]amino-N-(4-chlorocinnamyl)-N-methylbenzylamine (KN93); Mus musculus [Luo 2008, Chen 2009]
- 2-[N-(2-hydroxyethyl)]-N-(4-methoxybenzenesulfonyl)amino-N-(4-chlorocinnamyl)-N-methylbenzylamine (i.e. KN-93); Rattus norvegicus [Zhen 2004]
- 2-[N-(2-hydroxyethyl)]-N-(4-methoxybenzenesulfonyl)amino-N-(4-chlorocinnamyl)-N-methylbenzylamine (i.e. KN-93, competitive on the Ca2+/calmodulin binding site, CaMKII-specific inhibitor, blocks activation of the P2X3 receptor in neurons); Rattus norvegicus [Xu 2004]
- 2-Aminopurine; Rattus norvegicus [Boulton 1991]
- 3-([6-(quinolin-8-yloxy)pyrimidin-4-yl]oxy)aniline; Homo sapiens [Naz 2016b]
- 4-methyl-7-([6-[(quinolin-8-yl)oxy]pyrimidin-4-yl]oxy)-2H-1-benzopyran-2-one; Homo sapiens [Jameel 2017]
- 6-[(5-methoxy-1H-benzimidazol-2-yl)sulfanyl]-N-(4-methoxyphenyl)pyrimidin-4-amine; Homo sapiens [Jameel 2017]
- 7-([6-[(5-methoxy-1H-benzimidazol-2-yl)sulfanyl]pyrimidin-4-yl]oxy)-4-methyl-2H-1-benzopyran-2-one; Homo sapiens [Jameel 2017]
- 7-[(6-chloropyrimidin-4-yl)oxy]-4-methyl-2H-1-benzopyran-2-one; Homo sapiens [Jameel 2017]
- 7H-benzimidazo(2,1-a)benz(de)isoquinoline-7-one-3-carboxylate (i.e. STO-609. The CaMKKbeta residue Pro274, which replaces the conserved acidic residue of other protein kinases, is an important determinant for the selective inhibition by STO-609. ATP-competitive inhibition mechanism); Homo sapiens [Kukimoto-Niino 2011]
- 8-([6-[(5-methoxy-1H-benzimidazol-2-yl)sulfanyl]pyrimidin-4-yl]oxy)quinoline; Homo sapiens [Jameel 2017]
- 8-([6-[(naphthalen-2-yl)oxy]pyrimidin-4-yl]oxy)-1,4-dihydroquinoline; Homo sapiens [Jameel 2017]
- 8-[(6-chloropyrimidin-4-yl)oxy]quinoline; Homo sapiens [Jameel 2017]
- AC3-I (specific CaMKII inhibitor); Homo sapiens [Ishida 2008]
- AC3-I peptide (i.e. autocamtide-2 inhibitory peptide, inhibits CaMKII); Mus musculus [Maier 2007]
- ADP (product inhibition is best fit with an Ordered Bi Bi mechanism in which phospholamban is the first substrate to bind and ADP is the last product to be released. Competitive inhibition versus ATP, uncompetitive inhibition versus phospholamban, isoenzyme CaMK IIalpha; product inhibition is best fit with an ordered Bi Bi mechanism in which phospholamban is the first substrate to bind and ADP is the last product to be released. Competitive inhibition versus ATP, uncompetitive inhibition versus phospholamban, isoenzyme CaMK IIbeta; product inhibition is best fit with an Ordered Bi Bi mechanism in which phospholamban is the first substrate to bind and ADP is the last product to be released. Competitive inhibition versus ATP, uncompetitive inhibition versus phospholamban, isoenzyme CaMK IIdelta; product inhibition is best fit with an ordered Bi Bi mechanism in which phospholamban is the first substrate to bind and ADP is the last product to be released. Competitive inhibition versus ATP, uncompetitive inhibition versus phospholamban, isoenzyme CaMK IIgamma); Homo sapiens [Huynh 2011]
- AIP (specific CaMKII inhibitor); Homo sapiens [Ishida 2008]
- AIP peptide (a CaMKII inhibitory peptide with the sequence KKALRRQEAVDAL); Mus musculus [Li 2006]
- AIP peptide (i.e. autocamtide-2-related inhibitory peptide, comprising 17 amino acids, a CaMKII inhibitory peptide with the sequence KKALRRQEAVDAL); Mus musculus [Maier 2007]
- ARRKWQKTGHAVRAIGRLSS (calmodulin antagonist peptide, IC50: 33.3 nM in H2O, 10.6 nM in buffer containing 0.1% w/v Tween 80); eukaryota [Kemp 1991]
- autocamide-2-related inhibitory peptide (i.e. AIP, used in its myristoylated form); Homo sapiens [Fischer 2013]
- autocamtide 2-related inhibitory peptide; Rattus norvegicus [Chen 2008]
- autocamtide-2 related inhibitory peptide; Homo sapiens [Jiang 2008]
- autocamtide-2-related inhibitory peptide (specific CaMKII inhibitor); Cavia porcellus [Aiba 2010]
- autocamtide-2-related inhibitory peptide (specific and potent CaMKII inhibitor); Homo sapiens [Wang 2008b]
- BAPTA-AM; Homo sapiens [Tsui 2005]
- biotinylated Thr-Arg-Ser-Ala-Ile-Arg-Arg-Ala-Ser-Thr-Ile-Glu-Met-Pro-Gln-Gln-Ala-Arg-Gln (product inhibition is best fit with an Ordered Bi Bi mechanism in which phospholamban is the first substrate to bind and ADP is the last product to be released. Competitive inhibition versus phospholamban and ATP, isoenzyme CaMK IIalpha; product inhibition is best fit with an Ordered Bi Bi mechanism in which phospholamban is the first substrate to bind and ADP is the last product to be released. Competitive inhibition versus phospholamban and ATP, isoenzyme CaMK IIbeta; product inhibition is best fit with an Ordered Bi Bi mechanism in which phospholamban is the first substrate to bind and ADP is the last product to be released. Competitive inhibition versus phospholamban and ATP, isoenzyme CaMK IIdelta; product inhibition is best fit with an ordered Bi Bi mechanism in which phospholamban is the first substrate to bind and ADP is the last product to be released. Competitive inhibition versus phospholamban and ATP, isoenzyme CaMK IIgamma); Homo sapiens [Huynh 2011]
- Ca2+ (not); Rattus norvegicus [Boulton 1991]
- Ca2+ (reversible, kinetics); Rattus norvegicus [Hoshi 1989]
- Calmidazolium (calmodulin antagonist); Homo sapiens, Mus musculus, Rattus norvegicus [Rodriguez-Mora 2005b]
- calmodulin antagonist W-7; Medicago sativa [Davletova 2001]
- CaM-KIIN (noncompetitive inhibitor); Homo sapiens [Jiang 2008]
- CaMK phosphatase (specifically dephosphorylates and regulates activity; specifically dephosphorylates and regulates activity; specifically dephosphorylates and regulates activity); Homo sapiens [Ishida 2008]
- CaMK-II-Ntide (specific CaMK-II inhibitory peptide); Rattus norvegicus [Houston 2008]
- CaMKI (294-321) (specific CaMKI inhibitor); Homo sapiens [Ishida 2008]
- CaMKII (273-302) (specific CaMKII inhibitor); Homo sapiens [Ishida 2008]
- CaMKII (281-309) (specific CaMKII inhibitor); Homo sapiens [Ishida 2008]
- CaMKIIN (brain-specific CaMKII inhibitor); Homo sapiens [Magupalli 2013]
- CaMKP phosphatase-N (specifically dephosphorylates and regulates activity; specifically dephosphorylates and regulates activity; specifically dephosphorylates and regulates activity); Homo sapiens [Ishida 2008]
- Chloroquine; Rattus norvegicus [Boulton 1991]
- CN-21 (specific CaMKII inhibitor); Homo sapiens [Ishida 2008]
- curcumin (curcumin strongly interacts with isoform CAMK4); Homo sapiens [Hoda 2016]
- DTNB; Candida albicans [Dhillon 2003]
- EDTA; Rattus norvegicus [Coultrap 2014]
- EGTA; Gallus gallus, Rattus norvegicus [Ngai 1984, Toscano 2005]
- huperzine A (downregulates abnormally high expression of CaMKIIalpha); Mus musculus [Zhang 2008]
- imatinib (downregulates CaMKIIgamma autophosphorylation/activation); Homo sapiens [Si 2008]
- K252a (inhibits CaM-KII); Homo sapiens, Mus musculus, Rattus norvegicus [Rodriguez-Mora 2005b]
- KN-62; Homo sapiens, Mus musculus, Rattus norvegicus [Pan 2005, Rodriguez-Mora 2005b, Si 2008, Saneyoshi 2008]
- KN-62 (a Ca2+/calmodulin-dependent enzyme inhibitor); Candida albicans [Dhillon 2003]
- KN-62 (competitive on the Ca2+/calmodulin binding site of CaMKII); Rattus norvegicus [Xu 2004]
- KN-62 (specific CaMK inhibitor; specific CaMK inhibitor; specific CaMK inhibitor); Homo sapiens [Ishida 2008]
- KN-93; Rattus norvegicus, Homo sapiens, Mus musculus, Oryctolagus cuniculus, Sus scrofa, Coprinopsis cinerea [Toscano 2005, Zhang 2004, Rodriguez-Mora 2005b, Yamamoto 2005, Fang 2005, Mattiazzi 2007, Tsui 2006, Sanchez-Blazquez 2008, Jiang 2008, Bele 2016, Yamashita 2018]
- KN-93 (0.001 mM); Rattus norvegicus [Said 2008]
- KN-93 (0.01 mM); Homo sapiens [Shimizu 2008]
- KN-93 (CaM-KI and CaMKII, CaMKI inhibition in vivo causes cell cycle arrest in MCF-7 cells and reduction in cyclin D1 and Rb protein phosphorylation); Homo sapiens [Rodriguez-Mora 2005a]
- KN-93 (inhibits CaMKII activity by blocking its interaction with the Ca2+/calmodulin complex); Homo sapiens [Si 2008]
- KN-93 (interferes with Ca2+/calmodulin binding; interferes with Ca2+/calmodulin binding); Mus musculus [Gaines 2008]
- KN-93 (membrane permeant inhibitor of alphaCaMKII binding to Ca2+/calmodulin); Rattus norvegicus [Grant 2008]
- KN-93 (selective inhibitor of CaMKII, 5 mg/kg); Rattus norvegicus [Yousif 2008]
- KN-93 (significant inhibition at 0.01 mM); Mus musculus [Mizutani 2008]
- KN-93 (specific CaMK inhibitor; specific CaMK inhibitor; specific CaMK inhibitor); Homo sapiens [Ishida 2008]
- KN-93 (specific inhibitor); Rattus norvegicus [Saneyoshi 2008]
- KN-93 specific CaM kinase II inhibitor; Electrophorus electricus [Valverde 2005]
- KN62 (a CaMKII-specific inhibitor); Rattus norvegicus [Calderilla-Barbosa 2006]
- KN62 (inhibits CaMKII); Homo sapiens, Mus musculus, Oryctolagus cuniculus [Maier 2007]
- KN62 reversible inhibition, causes inhibition of osteoclast formation in vivo; Mus musculus [Ang 2007]
- KN93; Xenopus laevis, Rattus norvegicus [Perry 2007, Ishiguro 2007]
- KN93 (binds to the calmodulin-binding site of CaMKII and inhibits its activity); Homo sapiens [Ishiguro 2006]
- KN93 (inhibits CaMKII); Homo sapiens, Mus musculus, Oryctolagus cuniculus [Maier 2007]
- KN93 (reversible inhibition of CaMKII); Mus musculus [Wagner 2006]
- KN93 reversible inhibition, causes inhibition of osteoclast formation in vivo; Mus musculus [Ang 2007]
- methyl-beta-cyclodextrin; Homo sapiens [Suzuki 2008]
- myristoylated autocamtide-2-related inhibitory peptide; Rattus norvegicus [Grant 2008]
- myristoylated Trp peptide (0.0135 mM prevents alphaCaMKII clustering); Rattus norvegicus [Grant 2008]
- N-(4-methoxyphenyl)-6-(piperazin-1-yl)pyrimidin-4-amine; Homo sapiens [Naz 2016b]
- N-(6-aminohexyl)-1-naphthalenesulfonamide (i.e. W7, a calcium-calmodulin inhibitor); Rattus norvegicus [Calderilla-Barbosa 2006]
- NO (a reduction of CaMKII activity by S-nitrosylation at Cys6 is observed, but only after prolonged exposure of over 5 min to NO donors); Rattus norvegicus [Coultrap 2014]
- no inhibition of CaMKII by KN92; Mus musculus [Ang 2007]
- pea protein peptides (purified positively charged peptides produced from pea cellular proteins by alkaline protease, i.e. alcalase, are inhibitory for CaMKII in a competitive manner, especially those with a high content of lysine and arginine, which act more in a mixed inhibition type, amino acid compositions of the peptides and IC50 of peptide fractions, overview); Homo sapiens [Li 2005]
- PEP-19 (specific CaMKII inhibitor); Homo sapiens [Ishida 2008]
- peptide AC3-I (i.e. autocamtide-2 inhibitory peptide, inhibits CaMKII); Homo sapiens, Oryctolagus cuniculus [Maier 2007]
- peptide AIP (i.e. autocamtide-2-related inhibitory peptide, comprising 17 amino acids, a CaMKII inhibitory peptide with the sequence KKALRRQEAVDAL); Homo sapiens, Oryctolagus cuniculus [Maier 2007]
- peptide AIP (i.e. autocamtide-2-related inhibitory peptide, comprising 17 amino acids, a reversible CaMKII inhibitory peptide with the sequence KKALRRQEAVDAL); Mus musculus [Wagner 2006]
- Phosphatase 2A (not phosphatase 1); Xenopus sp. [Sturgill 1988]
- phosphatidic acid (at high concentrations, activates at low concentrations); Rattus norvegicus [Baudier 1987]
- phosphatidylinositol (strong); Rattus norvegicus [Baudier 1987]
- PMCA4b (wild-type PMCA4b inhibits CASK activity, while PMCA4b mutant D672E, containing a point mutation in the ATP binding site, shows only 10% of the wild-type inhibitory potency); Rattus norvegicus [Schuh 2003]
- Protein kinase inhibitor H7 (weak); Rattus norvegicus [Schanen 1992]
- protein phosphatase 1 (negative CaMK regulation by dephosphorylation; negative CaMK regulation by dephosphorylation; negative CaMK regulation by dephosphorylation); Homo sapiens [Ishida 2008]
- Protein phosphatase 2A (negative CaMK regulation by dephosphorylation; negative CaMK regulation by dephosphorylation; negative CaMK regulation by dephosphorylation); Homo sapiens [Ishida 2008]
- protein phosphatase 2B (calcineurin, negative CaMK regulation by dephosphorylation; calcineurin, negative CaMK regulation by dephosphorylation; calcineurin, negative CaMK regulation by dephosphorylation); Homo sapiens [Ishida 2008]
- protein phosphatase 2C (negative CaMK regulation by dephosphorylation; negative CaMK regulation by dephosphorylation; negative CaMK regulation by dephosphorylation); Homo sapiens [Ishida 2008]
- protein phosphatase M (negative CaMK regulation by dephosphorylation; negative CaMK regulation by dephosphorylation; negative CaMK regulation by dephosphorylation); Homo sapiens [Ishida 2008]
- quercetin (at high concentrations); Rattus norvegicus [Boulton 1991]
- staurosporine (at high concentrations); Rattus norvegicus [Boulton 1991]
- STO-609 (selective inhibitor); Homo sapiens [Matsumoto 2008a]
- STO-609 (the CaM-KKalpha inhibitor STO-609 inhibits activity of the CaM-K1delta truncation mutant 1-296); Homo sapiens [Ishikawa 2003]
- Trifluoperazine; Mus musculus [Luo 2008, Chen 2009]
- trifluoperazine dimaleate (calmodulin antagonist); Homo sapiens, Mus musculus, Rattus norvegicus [Rodriguez-Mora 2005b]
- W-13 (calmodulin antagonist); Homo sapiens, Mus musculus, Rattus norvegicus [Rodriguez-Mora 2005b]
- W-7 (a Ca2+/calmodulin antagonist); Candida albicans [Dhillon 2003]
- W-7 (calmodulin antagonist); Homo sapiens, Mus musculus, Rattus norvegicus [Rodriguez-Mora 2005b]
- W-7 (no inhibition by calcineurin inhibitor FK506); Homo sapiens [Pan 2005]
- W13 (a calmodulin antagonist); Xenopus laevis [Perry 2007]

References:
[Schanen 1992] Schanen, N.C.; Landreth, G. Isolation and characterization of microtubule-associated protein 2 (MAP2) kinase from rat brain (1992), Mol. Brain Res., 14, 43-50.
[Baudier 1987] Baudier, J.; Cole, R.D. Phosphorylation of tau proteins to a state like that in Alzheimers brain is catalyzed by a calcium/calmodulin-dependent kinase and modulated by phospholipids (1987), J. Biol. Chem., 262, 17577-17583.
[Boulton 1991] Boulton, T.G.; Gregory, J.S.; Cobb, M.H. Purification and properties of extracellular signal-regulated kinase 1, an insulin-stimulated microtubule-associated protein 2 kinase (1991), Biochemistry, 30, 278-286.
[Hoshi 1989] Hoshi, M.; Nishida, E.; Sakai, H. Characterization of a mitogen-activated, Ca2+-sensitive microtubule-associated protein-2 kinase (1989), Eur. J. Biochem., 184, 477-486.
[Sturgill 1988] Sturgill, T.W.; Ray, L.B.; Erikson, E.; Maller, J.L. Insulin-stimulated MAP-2 kinase phosphorylates and activates ribosomal protein S6 kinase II (1988), Nature, 334, 715-718.
[Kemp 1994] Kemp, B.E.; Parker, M.W.; Hu, S.; Tiganis, T.; House, C. Substrate and pseudosubstrate interactions with protein kinases: determinants of specificity (1994), Trends Biochem. Sci., 19, 440-444.
[Johnson 1996] Johnson, L.N.; Noble, M.E.M.; Owen, D.J. Active and inactive protein kinases: structural basis for regulation (1996), Cell, 85, 149-158.
[Kemp 1991] Kemp, B.E.; Pearson, R.B.; House, M. Pseudosubstrate-based peptide inhibitors (1991), Methods Enzymol., 201, 287-304.
[Davletova 2001] Davletova, S.; Meszaros, T.; Miskolczi, P.; Oberschall, A.; Torok, K.; Magyar, Z.; Dudits, D.; Deak, M. Auxin and heat shock activation of a novel member of the calmodulin like domain protein kinase gene family in cultured alfalfa cells (2001), J. Exp. Bot., 52, 215-221.
[Ngai 1984] Ngai, P.K.; Walsh, M.P. Inhibition of smooth muscle actin-activated myosin Mg2+-ATPase activity by caldesmon (1984), J. Biol. Chem., 259, 13656-13659.
[Yamauchi 2005] Yamauchi, T. Neuronal Ca2+/calmodulin-dependent protein kinase II - discovery, progress in a quarter of a century, and perspective: implication for learning and memory (2005), Biol. Pharm. Bull., 28, 1342-1354.
[Toscano 2005] Toscano, C.D.; O'Callaghan, J.P.; Guilarte, T.R. Calcium/calmodulin-dependent protein kinase II activity and expression are altered in the hippocampus of Pb2+-exposed rats (2005), Brain Res., 1044, 51-58.
[Rodriguez-Mora 2005a] Rodriguez-Mora, O.G.; LaHair, M.M.; McCubrey, J.A.; Franklin, R.A. Calcium/calmodulin-dependent kinase I and calcium/calmodulin-dependent kinase kinase participate in the control of cell cycle progression in MCF-7 human breast cancer cells (2005), Cancer Res., 65, 5408-5416.
[Zhang 2004] Zhang, T.; Brown, J.H. Role of Ca2+/calmodulin-dependent protein kinase II in cardiac hypertrophy and heart failure (2004), Cardiovasc. Res., 63, 476-486.
[Pan 2005] Pan, F.; Means, A.R.; Liu, J.O. Calmodulin-dependent protein kinase IV regulates nuclear export of Cabin1 during T-cell activation (2005), EMBO J., 24, 2104-2113.
[Rodriguez-Mora 2005b] Rodriguez-Mora, O.; LaHair, M.M.; Howe, C.J.; McCubrey, J.A.; Franklin, R.A. Calcium/calmodulin-dependent protein kinases as potential targets in cancer therapy (2005), Expert Opin. Ther. Targets, 9, 791-808.
[Ishikawa 2003] Ishikawa, Y.; Tokumitsu, H.; Inuzuka, H.; Murata-Hori, M.; Hosoya, H.; Kobayashi, R. Identification and characterization of novel components of a Ca2+/calmodulin-dependent protein kinase cascade in HeLa cells (2003), FEBS Lett., 550, 57-63.
[Takemoto-Kimura 2003] Takemoto-Kimura, S.; Terai, H.; Takamoto, M.; Ohmae, S.; Kikumura, S.; Segi, E.; Arakawa, Y.; Furuyashiki, T.; Narumiya, S.; Bito, H. Molecular cloning and characterization of CLICK-III/CaMKIg, a novel membrane-anchored neuronal Ca2+/calmodulin-dependent protein kinase (CaMK) (2003), J. Biol. Chem., 278, 18597-18605.
[Schuh 2003] Schuh, K.; Uldrijan, S.; Gambaryan, S.; Roethlein, N.; Neyses, L. Interaction of the plasma membrane Ca2+ pump 4b/CI with the Ca2+/calmodulin-dependent membrane-associated kinase CASK (2003), J. Biol. Chem., 278, 9778-9783.
[Chow 2005] Chow, F.A.; Anderson, K.A.; Noeldner, P.K.; Means, A.R. The autonomous activity of calcium/calmodulin-dependent protein kinase IV is required for its role in transcription (2005), J. Biol. Chem., 280, 20530-20538.
[Valverde 2005] Valverde, R.H.; Tortelote, G.G.; Lemos, T.; Mintz, E.; Vieyra, A. Ca2+/calmodulin-dependent protein kinase II is an essential mediator in the coordinated regulation of electrocyte Ca2+-ATPase by calmodulin and protein kinase A (2005), J. Biol. Chem., 280, 30611-30618.
[Tsui 2005] Tsui, J.; Inagaki, M.; Schulman, H. Calcium/calmodulin-dependent protein kinase II (CaMKII) localization acts in concert with substrate targeting to create spatial restriction for phosphorylation (2005), J. Biol. Chem., 280, 9210-9216.
[Yamamoto 2005] Yamamoto, H.; Hiragami, Y.; Murayama, M.; Ishizuka, K.; Kawahara, M.; Takashima, A. Phosphorylation of tau at serine 416 by Ca2+/calmodulin-dependent protein kinase II in neuronal soma in brain (2005), J. Neurochem., 94, 1438-1447.
[Li 2005] Li, H.; Aluko, R.E. Kinetics of the inhibition of calcium/calmodulin-dependent protein kinase II by pea protein-derived peptides (2005), J. Nutr. Biochem., 16, 656-662.
[Dhillon 2003] Dhillon, N.K.; Sharma, S.; Khuller, G.K. Biochemical characterization of Ca2+/calmodulin dependent protein kinase from Candida albicans (2003), Mol. Cell. Biochem., 252, 183-191.
[Zhen 2004] Zhen, X.; Goswami, S.; Abdali, S.A.; Gil, M.; Bakshi, K.; Friedman, E. Regulation of cyclin-dependent kinase 5 and calcium/calmodulin-dependent protein kinase II by phosphatidylinositol-linked dopamine receptor in rat brain (2004), Mol. Pharmacol., 66, 1500-1507.
[Fang 2005] Fang, L.; Wu, J.; Zhang, X.; Lin, Q.; Willis, W.D. Calcium/calmodulin dependent protein kinase II regulates the phosphorylation of cyclic AMP-responsive element-binding protein of spinal cord in rats following noxious stimulation (2005), Neurosci. Lett., 374, 1-4.
[Xu 2004] Xu, G.Y.; Huang, L.Y. Ca2+/calmodulin-dependent protein kinase II potentiates ATP responses by promoting trafficking of P2X receptors (2004), Proc. Natl. Acad. Sci. USA, 101, 11868-11873.
[Perry 2007] Perry, C.; Le, H.; Grichtchenko, I.I. ANG II and calmodulin/CaMKII regulate surface expression and functional activity of NBCe1 via separate means (2007), Am. J. Physiol. Renal Physiol., 293, F68-F77.
[Li 2006] Li, B.; Dedman, J.R.; Kaetzel, M.A. Nuclear Ca2+/calmodulin-dependent protein kinase II in the murine heart (2006), Biochim. Biophys. Acta, 1763, 1275-1281.
[Maier 2007] Maier, L.S.; Bers, D.M. Role of Ca2+/calmodulin-dependent protein kinase (CaMK) in excitation-contraction coupling in the heart (2007), Cardiovasc. Res., 73, 631-640.
[Mattiazzi 2007] Mattiazzi, A.; Vittone, L.; Mundina-Weilenmann, C. Ca2+/calmodulin-dependent protein kinase: a key component in the contractile recovery from acidosis (2007), Cardiovasc. Res., 73, 648-656.
[Tsui 2006] Tsui, J.; Malenka, R.C. Substrate localization creates specificity in calcium/calmodulin-dependent protein kinase II signaling at synapses (2006), J. Biol. Chem., 281, 13794-13804.
[Ang 2007] Ang, E.S.; Zhang, P.; Steer, J.H.; Tan, J.W.; Yip, K.; Zheng, M.H.; Joyce, D.A.; Xu, J. Calcium/calmodulin-dependent kinase activity is required for efficient induction of osteoclast differentiation and bone resorption by receptor activator of nuclear factor kappa B ligand (RANKL) (2007), J. Cell. Physiol., 212, 787-795.
[Wagner 2006] Wagner, S.; Dybkova, N.; Rasenack, E.C.; Jacobshagen, C.; Fabritz, L.; Kirchhof, P.; Maier, S.K.; Zhang, T.; Hasenfuss, G.; Brown, J.H.; Bers, D.M.; Maier, L.S. Ca2+/calmodulin-dependent protein kinase II regulates cardiac Na+ channels (2006), J. Clin. Invest., 116, 3127-3138.
[Calderilla-Barbosa 2006] Calderilla-Barbosa, L.; Ortega, A.; Cisneros, B. Phosphorylation of dystrophin Dp71d by Ca2+/calmodulin-dependent protein kinase II modulates the Dp71d nuclear localization in PC12 cells (2006), J. Neurochem., 98, 713-722.
[Ishiguro 2006] Ishiguro, K.; Green, T.; Rapley, J.; Wachtel, H.; Giallourakis, C.; Landry, A.; Cao, Z.; Lu, N.; Takafumi, A.; Goto, H.; Daly, M.J.; Xavier, R.J. Ca2+/calmodulin-dependent protein kinase II is a modulator of CARMA1-mediated NF-kappaB activation (2006), Mol. Cell. Biol., 26, 5497-5508.
[Ishiguro 2007] Ishiguro, K.; Ando, T.; Goto, H.; Xavier, R. Bcl10 is phosphorylated on Ser138 by Ca2+/calmodulin-dependent protein kinase II (2007), Mol. Immunol., 44, 2095-2100.
[Said 2008] Said, M.; Becerra, R.; Palomeque, J.; Rinaldi, G.; Kaetzel, M.A.; Diaz-Sylvester, P.L.; Copello, J.A.; Dedman, J.R.; Mundina-Weilenmann, C.; Vittone, L.; Mattiazzi, A. Increased intracellular Ca2+ and SR Ca2+ load contribute to arrhythmias after acidosis in rat heart. Role of Ca2+/calmodulin-dependent protein kinase II (2008), Am. J. Physiol. Heart Circ. Physiol., 295, H1669-H1683.
[Chen 2008] Chen, G.D.; Peng, M.L.; Wang, P.Y.; Lee, S.D.; Chang, H.M.; Pan, S.F.; Chen, M.J.; Tung, K.C.; Lai, C.Y.; Lin, T.B. Calcium/calmodulin-dependent kinase II mediates NO-elicited PKG activation to participate in spinal reflex potentiation in anesthetized rats (2008), Am. J. Physiol. Regul. Integr. Comp. Physiol., 294, R487-R493.
[Ishida 2008] Ishida, A.; Sueyoshi, N.; Shigeri, Y.; Kameshita, I. Negative regulation of multifunctional Ca2+/calmodulin-dependent protein kinases: physiological and pharmacological significance of protein phosphatases (2008), Br. J. Pharmacol., 154, 729-740.
[Si 2008] Si, J.; Collins, S.J. Activated Ca2+/calmodulin-dependent protein kinase IIgamma is a critical regulator of myeloid leukemia cell proliferation (2008), Cancer Res., 68, 3733-3742.
[Yousif 2008] Yousif, M.H.; Akhtar, S.; Walther, T.; Benter, I.F. Role of Ca2+/calmodulin-dependent protein kinase II in development of vascular dysfunction in diabetic rats with hypertension (2008), Cell Biochem. Funct., 26, 256-263.
[Grant 2008] Grant, P.A.; Best, S.L.; Sanmugalingam, N.; Alessio, R.; Jama, A.M.; Toeroek, K. A two-state model for Ca2+/CaM-dependent protein kinase II (alphaCaMKII) in response to persistent Ca2+ stimulation in hippocampal neurons (2008), Cell Calcium, 44, 465-478.
[Shimizu 2008] Shimizu, M.; Nakamura, H.; Hirabayashi, T.; Suganami, A.; Tamura, Y.; Murayama, T. Ser515 phosphorylation-independent regulation of cytosolic phospholipase A2alpha (cPLA2alpha) by calmodulin-dependent protein kinase: possible interaction with catalytic domain A of cPLA2alpha (2008), Cell. Signal., 20, 815-824.
[Matsumoto 2008a] Matsumoto, K.; Murao, K.; Imachi, H.; Nishiuchi, T.; Cao, W.; Yu, X.; Li, J.; Ahmed, R.A.; Iwama, H.; Kobayashi, R.; Tokumitsu, H.; Ishida, T. The role of calcium/calmodulin-dependent protein kinase cascade on MIP-1alpha gene expression of ATL cells (2008), Exp. Hematol., 36, 390-400.
[Gaines 2008] Gaines, P.; Lamoureux, J.; Marisetty, A.; Chi, J.; Berliner, N. A cascade of Ca(2+)/calmodulin-dependent protein kinases regulates the differentiation and functional activation of murine neutrophils (2008), Exp. Hematol., 36, 832-844.
[Wang 2008b] Wang, Y.; Tandan, S.; Cheng, J.; Yang, C.; Nguyen, L.; Sugianto, J.; Johnstone, J.L.; Sun, Y.; Hill, J.A. Ca2+/calmodulin-dependent protein kinase II-dependent remodeling of Ca2+ current in pressure overload heart failure (2008), J. Biol. Chem., 283, 25524-25532.
[Suzuki 2008] Suzuki, T.; Du, F.; Tian, Q.B.; Zhang, J.; Endo, S. Ca2+/calmodulin-dependent protein kinase IIalpha clusters are associated with stable lipid rafts and their formation traps PSD-95 (2008), J. Neurochem., 104, 596-610.
[Mizutani 2008] Mizutani, A.; Kuroda, Y.; Futatsugi, A.; Furuichi, T.; Mikoshiba, K. Phosphorylation of Homer3 by calcium/calmodulin-dependent kinase II regulates a coupling state of its target molecules in Purkinje cells (2008), J. Neurosci., 28, 5369-5382.
[Houston 2008] Houston, C.M.; Hosie, A.M.; Smart, T.G. Distinct regulation of beta2 and beta3 subunit-containing cerebellar synaptic GABAA receptors by calcium/calmodulin-dependent protein kinase II (2008), J. Neurosci., 28, 7574-7584.
[Saneyoshi 2008] Saneyoshi, T.; Wayman, G.; Fortin, D.; Davare, M.; Hoshi, N.; Nozaki, N.; Natsume, T.; Soderling, T.R. Activity-dependent synaptogenesis: regulation by a CaM-kinase kinase/CaM-kinase I/betaPIX signaling complex (2008), Neuron, 57, 94-107.
[Sanchez-Blazquez 2008] Sanchez-Blazquez, P.; Rodriguez-Munoz, M.; Montero, C.; de la Torre-Madrid, E.; Garzon, J. Calcium/calmodulin-dependent protein kinase II supports morphine antinociceptive tolerance by phosphorylation of glycosylated phosducin-like protein (2008), Neuropharmacology, 54, 319-330.
[Vibert 2008] Vibert, Y.M.; Ashraf, Q.M.; Mishra, O.P.; Delivoria-Papadopoulos, M. Mechanism of Ca2+-influx and Ca2+/calmodulin-dependent protein kinase IV activity during in utero hypoxia in cerebral cortical neuronal nuclei of the guinea pig fetus at term (2008), Neurosci. Lett., 440, 227-231.
[Zhang 2008] Zhang, G.R.; Cheng, X.R.; Zhou, W.X.; Zhang, Y.X. Age-related expression of calcium/calmodulin-dependent protein kinase II A in the hippocampus and cerebral cortex of SAMP8 mice is modulated by anti-Alzheimers disease drugs (2008), Neuroscience, 159, 308-315.
[Jiang 2008] Jiang, X.; Lautermilch, N.J.; Watari, H.; Westenbroek, R.E.; Scheuer, T.; Catterall, W.A. Modulation of CaV2.1 channels by Ca2+/calmodulin-dependent protein kinase II bound to the C-terminal domain (2008), Proc. Natl. Acad. Sci. USA, 105, 341-346.
[Aiba 2010] Aiba, T.; Hesketh, G.G.; Liu, T.; Carlisle, R.; Villa-Abrille, M.C.; ORourke, B.; Akar, F.G.; Tomaselli, G.F. Na+ channel regulation by Ca2+/calmodulin and Ca2+/calmodulin-dependent protein kinase II in guinea-pig ventricular myocytes (2010), Cardiovasc. Res., 85, 454-463.
[Monteiro 2008] Monteiro, P.; Gilot, D.; Langouet, S.; Fardel, O. Activation of the aryl hydrocarbon receptor by the calcium/calmodulin-dependent protein kinase kinase inhibitor 7-oxo-7H-benzimidazo[2,1-a]benz[de]isoquinoline-3-carboxylic acid (STO-609) (2008), Drug Metab. Dispos., 36, 2556-2563.
[Luo 2008] Luo, F.; Yang, C.; Chen, Y.; Shukla, P.; Tang, L.; Wang, L.X.; Wang, Z.J. Reversal of chronic inflammatory pain by acute inhibition of Ca2+/calmodulin-dependent protein kinase II (2008), J. Pharmacol. Exp. Ther., 325, 267-275.
[Chen 2009] Chen, Y.; Luo, F.; Yang, C.; Kirkmire, C.M.; Wang, Z.J. Acute inhibition of Ca2+/calmodulin-dependent protein kinase II reverses experimental neuropathic pain in mice (2009), J. Pharmacol. Exp. Ther., 330, 650-659.
[Huynh 2011] Huynh, Q.K.; Pagratis, N. Kinetic mechanisms of Ca++/calmodulin dependent protein kinases (2011), Arch. Biochem. Biophys., 506, 130-136.
[Hoffman 2011] Hoffman, L.; Stein, R.A.; Colbran, R.J.; Mchaourab, H.S. Conformational changes underlying calcium/calmodulin-dependent protein kinase II activation (2011), EMBO J., 30, 1251-1262.
[Kukimoto-Niino 2011] Kukimoto-Niino, M.; Yoshikawa, S.; Takagi, T.; Ohsawa, N.; Tomabechi, Y.; Terada, T.; Shirouzu, M.; Suzuki, A.; Lee, S.; Yamauchi, T.; Okada-Iwabu, M.; Iwabu, M.; Kadowaki, T.; Minokoshi, Y.; Yokoyama, S. Crystal structure of the Ca2+/calmodulin-dependent protein kinase kinase in complex with the inhibitor STO-609 (2011), J. Biol. Chem., 286, 22570-22579.
[Naz 2016a] Naz, H.; Shahbaaz, M.; Bisetty, K.; Islam, A.; Ahmad, F.; Hassan, M.I. Effect of pH on the structure, function, and stability of human calcium/calmodulin-dependent protein kinase IV: combined spectroscopic and MD simulation studies (2016), Biochem. Cell Biol., 94, 221-228.
[Naz 2016b] Naz, H.; Jameel, E.; Hoda, N.; Shandilya, A.; Khan, P.; Islam, A.; Ahmad, F.; Jayaram, B.; Hassan, M.I. Structure guided design of potential inhibitors of human calcium-calmodulin dependent protein kinase IV containing pyrimidine scaffold (2016), Bioorg. Med. Chem. Lett., 26, 782-788.
[Fischer 2013] Fischer, T.H.; Herting, J.; Tirilomis, T.; Renner, A.; Neef, S.; Toischer, K.; Ellenberger, D.; Foerster, A.; Schmitto, J.D.; Gummert, J.; Schoendube, F.A.; Hasenfuss, G.; Maier, L.S.; Sossalla, S. Ca2+/calmodulin-dependent protein kinase II and protein kinase A differentially regulate sarcoplasmic reticulum Ca2+ leak in human cardiac pathology (2013), Circulation, 128, 970-981.
[Magupalli 2013] Magupalli, V.; Mochida, S.; Yan, J.; Jiang, X.; Westenbroek, R.; Nairn, A.; Scheuer, T.; Catterall, W. Ca2+-independent activation of Ca2+/Calmodulin-dependent protein kinase II bound to the C-terminal domain of CaV2.1 calcium channels (2013), J. Biol. Chem., 288, 4637-4648.
[Coultrap 2014] Coultrap, S.J.; Bayer, K.U. Nitric oxide induces Ca2+-independent activity of the Ca2+/calmodulin-dependent protein kinase II (CaMKII) (2014), J. Biol. Chem., 289, 19458-19465.
[Bele 2016] Bele, T.; Fabbretti, E. The scaffold protein calcium/calmodulin-dependent serine protein kinase controls ATP release in sensory ganglia upon P2X3 receptor activation and is part of an ATP keeper complex (2016), J. Neurochem., 138, 587-597.
[Yamashita 2018] Yamashita, M.; Sueyoshi, N.; Yamada, H.; Katayama, S.; Senga, Y.; Takenaka, Y.; Ishida, A.; Kameshita, I.; Shigeri, Y. Characterization of CoPK02, a Ca2+/calmodulin-dependent protein kinase in mushroom Coprinopsis cinerea (2018), Biosci. Biotechnol. Biochem., 82, 1335-1343 .
[Jameel 2017] Jameel, E.; Naz, H.; Khan, P.; Tarique, M.; Kumar, J.; Mumtazuddin, S.; Ahamad, S.; Islam, A.; Ahmad, F.; Hoda, N.; Hassan, M. Design, synthesis, and biological evaluation of pyrimidine derivatives as potential inhibitors of human calcium/calmodulin-dependent protein kinase IV (2017), Chem. Biol. Drug Des., 89, 741-754 .
[Hoda 2016] Hoda, N.; Naz, H.; Jameel, E.; Shandilya, A.; Dey, S.; Hassan, M.; Ahmad, F.; Jayaram, B. Curcumin specifically binds to the human calcium-calmodulin-dependent protein kinase IV Fluorescence and molecular dynamics simulation studies (2016), J. Biomol. Struct. Dyn., 34, 572-584 .